Organism: Saccharomyces cerevisiae S288C
Location: Mitochondrion inner membrane; Peripheral membrane protein; Matrix side
General function: Involved in aerobic respiration
Specific function: Involved in the biosynthesis of coenzyme Q

Gene Ontology
Process: cellular metabolic process; cofactor metabolic process; coenzyme metabolic process; oxidoreduction coenzyme metabolic process; ubiquinone metabolic process; ubiquinone biosynthetic process; metabolic process

References
PMID 9169871, PMID 14562095, PMID 14562106, PMID 14576278, PMID 16027161, PMID 17287358

Protein: Ubiquinone biosynthesis protein COQ9, mitochondrial (COQ9, YLR201C, UniProt Q05779)